EC 2.5.1.19: 3-phosphoshikimate 1-carboxyvinyltransferase (part 2 of 2)

Reaction catalysed:
- 3-phosphoshikimate + phosphoenolpyruvate = 5-O-(1-carboxyvinyl)-3-phosphoshikimate + phosphate
Other names: 3-enol-pyruvoylshikimate-5-phosphate synthase; 5-enolpyruvylshikimate-3-phosphate synthase; EPSP synthase
Class: Transferases (EC 2.-.-.-) > Transferring alkyl or aryl groups, other than methyl groups (EC 2.5.-.-) > Transferring alkyl or aryl groups, other than methyl groups (EC 2.5.1.-)
Rhea reactions: 3-phosphoshikimate + phosphoenolpyruvate = 5-O-(1-carboxyvinyl)-3-phosphoshikimate + phosphate (RHEA:21256)
Cofactors recorded on its proteins: Zn(2+) (61)
Pathways recorded on its proteins:
- Metabolic intermediate biosynthesis; chorismate biosynthesis; chorismate from D-erythrose 4-phosphate and phosphoenolpyruvate (849)
- Metabolic intermediate biosynthesis; chorismate biosynthesis (45)

- Methanobrevibacter smithii (strain ATCC 35061 / DSM 861 / OCM 144 / PS): aroA (A5UJV0)
- Methanocaldococcus jannaschii (strain ATCC 43067 / DSM 2661 / JAL-1 / JCM 10045 / NBRC 100440) (Methanococcus jannaschii): aroA (Q57925)
- Methanocella arvoryzae (strain DSM 22066 / NBRC 105507 / MRE50): aroA (Q0W6Q9)
- Methanococcoides burtonii (strain DSM 6242 / NBRC 107633 / OCM 468 / ACE-M): aroA (Q12X18)
- Methanococcus aeolicus (strain ATCC BAA-1280 / DSM 17508 / OCM 812 / Nankai-3): aroA (A6UTB9)
- Methanococcus maripaludis (strain C5 / ATCC BAA-1333): aroA (A4FWX2)
- Methanococcus maripaludis (strain C6 / ATCC BAA-1332): aroA (A9AAA7)
- Methanococcus maripaludis (strain C7 / ATCC BAA-1331): aroA (A6VGE5)
- Methanococcus maripaludis (strain DSM 14266 / JCM 13030 / NBRC 101832 / S2 / LL): aroA (Q6LXY8)
- Methanococcus vannielii (strain ATCC 35089 / DSM 1224 / JCM 13029 / OCM 148 / SB): aroA (A6UPK5)
- Methanocorpusculum labreanum (strain ATCC 43576 / DSM 4855 / Z): aroA (A2SU05)
- Methanoculleus marisnigri (strain ATCC 35101 / DSM 1498 / JR1): aroA (A3CV28)
- Methanopyrus kandleri (strain AV19 / DSM 6324 / JCM 9639 / NBRC 100938): aroA (Q8TXN4)
- Methanoregula boonei (strain DSM 21154 / JCM 14090 / 6A8): aroA (A7I8L8)
- Methanosarcina acetivorans (strain ATCC 35395 / DSM 2834 / JCM 12185 / C2A): aroA (Q8THH3)
- Methanosarcina mazei (strain ATCC BAA-159 / DSM 3647 / Goe1 / Go1 / JCM 11833 / OCM 88) (Methanosarcina frisia): aroA (Q8PXI0)
- Methanosphaera stadtmanae (strain ATCC 43021 / DSM 3091 / JCM 11832 / MCB-3): aroA (Q2NH05)
- Methanosphaerula palustris (strain ATCC BAA-1556 / DSM 19958 / E1-9c): aroA (B8GF70)
- Methanospirillum hungatei JF-1 (strain ATCC 27890 / DSM 864 / NBRC 100397 / JF-1): aroA (Q2FQ54)
- Methanothermobacter thermautotrophicus (strain ATCC 29096 / DSM 1053 / JCM 10044 / NBRC 100330 / Delta H) (Methanobacterium thermoautotrophicum): aroA (O26860)
- Methanothrix thermoacetophila (strain DSM 6194 / JCM 14653 / NBRC 101360 / PT) (Methanosaeta thermophila): aroA (A0B7Z0)
- Methylobacterium radiotolerans (strain ATCC 27329 / DSM 1819 / JCM 2831 / NBRC 15690 / NCIMB 10815 / 0-1): aroA (B1M0N9)
- Methylobacterium sp. (strain 4-46): aroA (B0UC54)
- Methylococcus capsulatus (strain ATCC 33009 / NCIMB 11132 / Bath): aroA (Q608S5)
- Methylorubrum extorquens (strain CM4 / NCIMB 13688) (Methylobacterium extorquens): aroA (B7KZL6)
- Methylorubrum populi (strain ATCC BAA-705 / NCIMB 13946 / BJ001) (Methylobacterium populi): aroA (B1ZLG6)
- Mycobacterium bovis (strain ATCC BAA-935 / AF2122/97): aroA (Q7TWY4)
- Mycobacterium bovis (strain BCG / Tokyo 172 / ATCC 35737 / TMC 1019): aroA (C1AH01)
- Mycobacterium leprae (strain TN): aroA (Q9CCI3)
- Mycobacterium marinum (strain ATCC BAA-535 / M): aroA (B2HES1)
- Mycobacterium sp. (strain JLS): aroA (A3PWC1)
- Mycobacterium sp. (strain KMS): aroA (A1UCN4)
- Mycobacterium sp. (strain MCS): aroA (Q1BCB0)
- Mycobacterium tuberculosis (strain ATCC 25177 / H37Ra): aroA (A5U7Q1)
- Mycobacterium tuberculosis (strain ATCC 25618 / H37Rv): aroA (P9WPY5)
- Mycobacterium tuberculosis (strain CDC 1551 / Oshkosh): aroA (P9WPY4)
- Mycobacterium ulcerans (strain Agy99): aroA (A0PRD3)
- Mycolicibacterium gilvum (strain PYR-GCK) (Mycobacterium gilvum (strain PYR-GCK)): aroA (A4TFB8)
- Mycolicibacterium paratuberculosis (strain ATCC BAA-968 / K-10) (Mycobacterium paratuberculosis): aroA (Q73UN2)
- Mycolicibacterium vanbaalenii (strain DSM 7251 / JCM 13017 / BCRC 16820 / KCTC 9966 / NRRL B-24157 / PYR-1) (Mycobacterium vanbaalenii): aroA (A1T5Z3)
- Mycosarcoma maydis (Corn smut fungus) (Ustilago maydis): UMAG_03607 (Q4P8F6)
- Natronomonas pharaonis (strain ATCC 35678 / DSM 2160 / CIP 103997 / JCM 8858 / NBRC 14720 / NCIMB 2260 / Gabara) (Halobacterium pharaonis): aroA (Q3IQG6)
- Neisseria gonorrhoeae (strain ATCC 700825 / FA 1090): aroA (Q5F889)
- Neisseria gonorrhoeae (strain NCCP11945): aroA (B4RL93)
- Neisseria meningitidis serogroup A / serotype 4A (strain DSM 15465 / Z2491): aroA (Q9JTT3)
- Neisseria meningitidis serogroup B (strain ATCC BAA-335 / MC58): aroA (Q9JYU1)
- Neisseria meningitidis serogroup C / serotype 2a (strain ATCC 700532 / DSM 15464 / FAM18): aroA (A1KUN6)
- Neurospora crassa (strain ATCC 24698 / 74-OR23-1A / CBS 708.71 / DSM 1257 / FGSC 987): aro-1 (Q8X071)
- Nicotiana tabacum (Common tobacco): EPSPS-1 (P23981), EPSPS-2 (P23281)
- Nitratiruptor sp. (strain SB155-2): aroA (A6Q2R6)
- Nitrobacter hamburgensis (strain DSM 10229 / NCIMB 13809 / X14): aroA (Q1QRT1)
- Nitrobacter winogradskyi (strain ATCC 25391 / DSM 10237 / CIP 104748 / NCIMB 11846 / Nb-255): aroA (Q3SW64)
- Nitrosococcus oceani (strain ATCC 19707 / BCRC 17464 / JCM 30415 / NCIMB 11848 / C-107): aroA (Q3JEN6)
- Nitrosomonas europaea (strain ATCC 19718 / CIP 103999 / KCTC 2705 / NBRC 14298): aroA (Q82TD4)
- Nitrosomonas eutropha (strain DSM 101675 / C91 / Nm57): aroA (Q0AIZ5)
- Nitrosopumilus maritimus (strain SCM1): aroA (A9A231)
- Nostoc punctiforme (strain ATCC 29133 / PCC 73102): aroA (B2IYE4)
- Nostoc sp. (strain PCC 7120 / SAG 25.82 / UTEX 2576): aroA (Q8YMB5)
- Novosphingobium aromaticivorans (strain ATCC 700278 / DSM 12444 / CCUG 56034 / CIP 105152 / NBRC 16084 / F199): aroA (Q2G8Q3)
- Oceanobacillus iheyensis (strain DSM 14371 / CIP 107618 / JCM 11309 / KCTC 3954 / HTE831): aroA (Q8EQC1)
- Oenococcus oeni (strain ATCC BAA-331 / PSU-1): aroA (Q04HC7)
- Opitutus terrae (strain DSM 11246 / JCM 15787 / PB90-1): aroA (B1ZMW8)
- Paraburkholderia phymatum (strain DSM 17167 / CIP 108236 / LMG 21445 / STM815) (Burkholderia phymatum): aroA (B2JF04)
- Paraburkholderia phytofirmans (strain DSM 17436 / LMG 22146 / PsJN) (Burkholderia phytofirmans): aroA (B2T630)
- Paraburkholderia xenovorans (strain LB400): aroA (Q13VC2)
- Paracoccidioides brasiliensis (strain Pb03): PABG_02447 (C0S433)
- Paracoccidioides brasiliensis (strain Pb18): PADG_00875 (C1FYJ9)
- Paracoccidioides lutzii (strain ATCC MYA-826 / Pb01) (Paracoccidioides brasiliensis): PAAG_07102 (C1H8L1)
- Paracoccus denitrificans (strain Pd 1222): aroA (A1B474)
- Paramagnetospirillum magneticum (strain ATCC 700264 / AMB-1) (Magnetospirillum magneticum): aroA (Q2VZA8)
- Parastagonospora nodorum (strain SN15 / ATCC MYA-4574 / FGSC 10173) (Glume blotch fungus) (Phaeosphaeria nodorum): SNOG_01444 (Q0V3H0)
- Parasynechococcus marenigrum (strain WH8102): aroA (Q7U7H8)
- Parvibaculum lavamentivorans (strain DS-1 / DSM 13023 / NCIMB 13966): aroA (A7HPE1)
- Pasteurella multocida (strain Pm70): aroA (Q04570)
- Pectobacterium atrosepticum (strain SCRI 1043 / ATCC BAA-672) (Erwinia carotovora subsp. atroseptica): aroA (Q6D401)
- Pectobacterium carotovorum subsp. carotovorum (strain PC1): aroA (C6DF65)
- Pelobacter propionicus (strain DSM 2379 / NBRC 103807 / OttBd1): aroA (A1ANP7)
- Pelodictyon phaeoclathratiforme (strain DSM 5477 / BU-1): aroA (B4SFD3)
- Pelotomaculum thermopropionicum (strain DSM 13744 / JCM 10971 / SI): aroA (A5D1R9)
- Penicillium rubens (strain ATCC 28089 / DSM 1075 / NRRL 1951 / Wisconsin 54-1255) (Penicillium chrysogenum): aroM (B6HAA7)
- Persephonella marina (strain DSM 14350 / EX-H1): aroA (C0QS40)
- Petrotoga mobilis (strain DSM 10674 / SJ95): aroA (A9BHP7)
- Petunia hybrida (Petunia): EPSPS (P11043)
- Phenylobacterium zucineum (strain HLK1): aroA (B4RCK3)
- Photobacterium damsela subsp. piscicida (Pasteurella piscicida): aroA (Q8VP65)
- Photobacterium profundum (strain SS9): aroA (Q6LPE1)
- Photorhabdus laumondii subsp. laumondii (strain DSM 15139 / CIP 105565 / TT01) (Photorhabdus luminescens subsp. laumondii): aroA (Q7N6D5)
- Picrophilus torridus (strain ATCC 700027 / DSM 9790 / JCM 10055 / NBRC 100828 / KAW 2/3): aroA (Q6L1G5)
- Pneumocystis carinii: arom (Q12659)
- Podospora anserina (strain S / ATCC MYA-4624 / DSM 980 / FGSC 10383) (Pleurage anserina): Pa_6_5280 (B2B223)
- Prochlorococcus marinus (strain AS9601): aroA (A2BQ94)
- Prochlorococcus marinus (strain MIT 9215): aroA (A8G3X9)
- Prochlorococcus marinus (strain MIT 9301): aroA (A3PBY7)
- Prochlorococcus marinus (strain MIT 9303): aroA (A2CAX1)
- Prochlorococcus marinus (strain MIT 9312): aroA (Q31BS1)
- Prochlorococcus marinus (strain MIT 9313): aroA (Q7V8F4)
- Prochlorococcus marinus (strain MIT 9515): aroA (A2BVS6)
- Prochlorococcus marinus (strain NATL2A): aroA (Q46LT7)
- Prochlorococcus marinus subsp. pastoris (strain CCMP1986 / NIES-2087 / MED4): aroA (Q7V272)
- Prosthecochloris aestuarii (strain DSM 271 / SK 413): aroA (B4S4Q8)
- Proteus mirabilis (strain HI4320): aroA (B4ET25)
- Pseudoalteromonas atlantica (strain T6c / ATCC BAA-1087): aroA (Q15T04)
- Pseudoalteromonas translucida (strain TAC 125): aroA (Q3ILA2)
- Pseudomonas savastanoi pv. phaseolicola (strain 1448A / Race 6) (Pseudomonas syringae pv. phaseolicola (strain 1448A / Race 6)): aroA (Q48N21)
- Pseudomonas sp. (strain PG2982): aroA (P0A2Y4)
- Pseudomonas syringae pv. syringae (strain B728a): aroA (Q4ZY26)
- Pseudomonas syringae pv. tomato (strain ATCC BAA-871 / DC3000): aroA (Q888I3)
- Psychromonas ingrahamii (strain DSM 17664 / CCUG 51855 / 37): aroA (A1STZ0)
- Pyricularia oryzae (strain 70-15 / ATCC MYA-4617 / FGSC 8958) (Rice blast fungus) (Magnaporthe oryzae): MGG_01128 (A4RD09)
- Pyrococcus abyssi (strain GE5 / Orsay): aroA (Q9V1H1)
- Pyrococcus furiosus (strain ATCC 43587 / DSM 3638 / JCM 8422 / Vc1): aroA (Q8U0A0)
- Ralstonia nicotianae (strain ATCC BAA-1114 / GMI1000) (Ralstonia solanacearum): aroA (Q8Y0Y6)
- Ralstonia pickettii (strain 12J): aroA (B2U886)
- Rhizobium etli (strain ATCC 51251 / DSM 11541 / JCM 21823 / NBRC 15573 / CFN 42): aroA (Q2KBU1)
- Rhizobium etli (strain CIAT 652): aroA (B3PRH7)
- Rhizobium johnstonii (strain DSM 114642 / LMG 32736 / 3841) (Rhizobium leguminosarum bv. viciae): aroA (Q1MN56)
- Rhizobium leguminosarum bv. trifolii (strain WSM2304): aroA (B5ZS37)
- Rhizobium meliloti (strain 1021) (Ensifer meliloti) (Sinorhizobium meliloti): aroA (Q92SV5)
- Rhodococcus erythropolis (strain PR4 / NBRC 100887): aroA (C0ZX05)
- Rhodococcus jostii (strain RHA1): aroA (Q0S2X1)
- Rhodococcus opacus (strain B4): aroA (C1B1F1)
- Rhodopseudomonas palustris (strain ATCC BAA-98 / CGA009): aroA (Q6NDP4)
- Rhodopseudomonas palustris (strain BisA53): aroA (Q07UI1)
- Rhodopseudomonas palustris (strain BisB5): aroA (Q13ER0)
- Rhodopseudomonas palustris (strain HaA2): aroA (Q2J2F6)
- Rhodopseudomonas palustris (strain TIE-1): aroA (B3Q5Z7)
- Rhodospirillum rubrum (strain ATCC 11170 / ATH 1.1.1 / DSM 467 / LMG 4362 / NCIMB 8255 / S1): aroA (Q2RXP5)
- Roseiflexus castenholzii (strain DSM 13941 / HLO8): aroA (A7NJA5)
- Roseiflexus sp. (strain RS-1): aroA (A5UZF9)
- Roseobacter denitrificans (strain ATCC 33942 / OCh 114) (Erythrobacter sp. (strain OCh 114)) (Roseobacter denitrificans): aroA (Q161H2)
- Ruegeria sp. (strain TM1040) (Silicibacter sp.): aroA (Q1GK84)
- Ruminiclostridium cellulolyticum (strain ATCC 35319 / DSM 5812 / JCM 6584 / H10) (Clostridium cellulolyticum): aroA (B8I5M2)
- Ruthia magnifica subsp. Calyptogena magnifica: aroA (A1AWR5)
- Saccharolobus islandicus (strain L.S.2.15 / Lassen #1) (Sulfolobus islandicus): aroA (C3MRB5)
- Saccharolobus islandicus (strain M.14.25 / Kamchatka #1) (Sulfolobus islandicus): aroA (C3MXK4)
- Saccharolobus islandicus (strain M.16.27) (Sulfolobus islandicus): aroA (C3MZF0)
- Saccharolobus islandicus (strain M.16.4 / Kamchatka #3) (Sulfolobus islandicus): aroA (C4KIN0)
- Saccharolobus islandicus (strain Y.G.57.14 / Yellowstone #1) (Sulfolobus islandicus): aroA (C3N7H2)
- Saccharolobus islandicus (strain Y.N.15.51 / Yellowstone #2) (Sulfolobus islandicus): aroA (C3NG04)
- Saccharolobus solfataricus (strain ATCC 35092 / DSM 1617 / JCM 11322 / P2) (Sulfolobus solfataricus): aroA (Q980I5)
- Saccharomyces cerevisiae (strain ATCC 204508 / S288c) (Baker's yeast): ARO1 (P08566)
- Saccharomyces cerevisiae (strain JAY291) (Baker's yeast): ARO1 (C7GIN5)
- Saccharomyces cerevisiae (strain Lalvin EC1118 / Prise de mousse) (Baker's yeast): ARO1 (C8Z543)
- Saccharomyces cerevisiae (strain RM11-1a) (Baker's yeast): ARO1 (B3LGE9)
- Saccharomyces cerevisiae (strain YJM789) (Baker's yeast): ARO1 (A6ZY89)
- Saccharopolyspora erythraea (strain ATCC 11635 / DSM 40517 / JCM 4748 / NBRC 13426 / NCIMB 8594 / NRRL 2338): aroA (A4FNI0)
- Salinibacter ruber (strain DSM 13855 / M31): aroA (Q2S4R9)
- Salmonella agona (strain SL483): aroA (B5F161)
- Salmonella arizonae (strain ATCC BAA-731 / CDC346-86 / RSK2980): aroA (A9MHX5)
- Salmonella choleraesuis (strain SC-B67): aroA (Q57R23)
- Salmonella dublin (strain CT_02021853): aroA (B5FQ51)
- Salmonella enteritidis PT4 (strain P125109): aroA (B5QYQ8)
- Salmonella gallinarum: aroA (P22299)
- Salmonella gallinarum (strain 287/91 / NCTC 13346): aroA (B5R8J5)
- Salmonella heidelberg (strain SL476): aroA (B4TD38)
- Salmonella newport (strain SL254): aroA (B4T142)
- Salmonella paratyphi A (strain AKU_12601): aroA (B5BBP9)
- Salmonella paratyphi A (strain ATCC 9150 / SARB42): aroA (Q5PGG5)
- Salmonella paratyphi B (strain ATCC BAA-1250 / SPB7): aroA (A9N7V6)
- Salmonella paratyphi C (strain RKS4594): aroA (C0PXU4)
- Salmonella schwarzengrund (strain CVM19633): aroA (B4TRT9)
- Salmonella typhi: aroA (P19786)
- Salmonella typhimurium (strain LT2 / SGSC1412 / ATCC 700720): aroA (P07637)
- Scheffersomyces stipitis (strain ATCC 58785 / CBS 6054 / NBRC 10063 / NRRL Y-11545) (Yeast) (Pichia stipitis): ARO1 (A3LSZ2)
- Schizosaccharomyces japonicus (strain yFS275 / FY16936) (Fission yeast): aro1 (B6JVD0)
- Schizosaccharomyces pombe (strain 972 / ATCC 24843) (Fission yeast): aro1 (Q9P7R0)
- Sclerotinia sclerotiorum (White mold) (Whetzelinia sclerotiorum): Q5XNP0
- Sclerotinia sclerotiorum (strain ATCC 18683 / 1980 / Ss-1) (White mold) (Whetzelinia sclerotiorum): SS1G_13550 (A7F7H0)
- Serratia proteamaculans (strain 568): aroA (A8GCH1)
- Shewanella amazonensis (strain ATCC BAA-1098 / SB2B): aroA (A1S6D3)
- Shewanella baltica (strain OS155 / ATCC BAA-1091): aroA (A3D4A6)
- Shewanella baltica (strain OS185): aroA (A6WNN0)
- Shewanella baltica (strain OS195): aroA (A9L2X7)
- Shewanella baltica (strain OS223): aroA (B8EA95)
- Shewanella denitrificans (strain OS217 / ATCC BAA-1090 / DSM 15013): aroA (Q12NE1)
- Shewanella frigidimarina (strain NCIMB 400): aroA (Q081U4)
- Shewanella halifaxensis (strain HAW-EB4): aroA (B0TT43)
- Shewanella loihica (strain ATCC BAA-1088 / PV-4): aroA (A3QEC0)
- Shewanella oneidensis (strain ATCC 700550 / JCM 31522 / CIP 106686 / LMG 19005 / NCIMB 14063 / MR-1): aroA (Q8EEH8)
- Shewanella pealeana (strain ATCC 700345 / ANG-SQ1): aroA (A8H4A4)
- Shewanella piezotolerans (strain WP3 / JCM 13877): aroA (B8CMH2)
- Shewanella putrefaciens (strain CN-32 / ATCC BAA-453): aroA (A4Y732)
- Shewanella sediminis (strain HAW-EB3): aroA (A8FVN6)
- Shewanella sp. (strain ANA-3): aroA (A0KWN7)
- Shewanella sp. (strain MR-4): aroA (Q0HIX1)
- Shewanella sp. (strain MR-7): aroA (Q0HV11)
- Shewanella sp. (strain W3-18-1): aroA (A1RJF8)
- Shewanella woodyi (strain ATCC 51908 / MS32): aroA (B1KF47)
- Shigella boydii serotype 18 (strain CDC 3083-94 / BS512): aroA (B2TUH3)
- Shigella boydii serotype 4 (strain Sb227): aroA (Q31YU3)
- Shigella dysenteriae: aroA (O87006)
- Shigella dysenteriae serotype 1 (strain Sd197): aroA (Q32E25)
- Shigella flexneri: aroA (Q83RY8)
- Shigella flexneri serotype 5b (strain 8401): aroA (Q0SX08)
- Shigella sonnei: aroA (Q9ZFF7)
- Shigella sonnei (strain Ss046): aroA (Q3Z3L4)
- Shouchella clausii (strain KSM-K16) (Alkalihalobacillus clausii): aroA (Q5WGR7)
- Sinorhizobium fredii (strain NBRC 101917 / NGR234): aroA (C3MC80)
- Sodalis glossinidius (strain morsitans): aroA (Q2NUA9)
- Solanum lycopersicum (Tomato) (Lycopersicon esculentum): P10748
- Solibacter usitatus (strain Ellin6076): aroA (Q01Q26)
- Sordaria macrospora (strain ATCC MYA-333 / DSM 997 / K(L3346) / K-hell): SMAC_02366 (D1ZA70)
- Sphingopyxis alaskensis (strain DSM 13593 / LMG 18877 / RB2256) (Sphingomonas alaskensis): aroA (Q1GT16)
- Staphylococcus aureus (strain COL): aroA (Q5HFV9)
- Staphylococcus aureus (strain JH1): aroA (A6U1T3)
- Staphylococcus aureus (strain JH9): aroA (A5ISZ4)
- Staphylococcus aureus (strain MRSA252): aroA (Q6GGU5)
- Staphylococcus aureus (strain MSSA476): aroA (Q6G998)
- Staphylococcus aureus (strain MW2): aroA (Q8NWN5)
- Staphylococcus aureus (strain Mu3 / ATCC 700698): aroA (A7X2G5)
- Staphylococcus aureus (strain Mu50 / ATCC 700699): aroA (P63584)
- Staphylococcus aureus (strain N315): aroA (P63585)
- Staphylococcus aureus (strain NCTC 8325 / PS 47): aroA (Q05615)
- Staphylococcus aureus (strain Newman): aroA (A6QH15)
- Staphylococcus aureus (strain USA300 / TCH1516): aroA (A8Z444)
- Staphylococcus aureus (strain USA300): aroA (Q2FGX6)
- Staphylococcus aureus (strain bovine RF122 / ET3-1): aroA (Q2YY90)
- Staphylococcus carnosus (strain TM300): aroA (B9DNV0)
- Staphylococcus epidermidis (strain ATCC 12228 / FDA PCI 1200): aroA (Q8CSI1)
- Staphylococcus epidermidis (strain ATCC 35984 / DSM 28319 / BCRC 17069 / CCUG 31568 / BM 3577 / RP62A): aroA (Q5HP79)
- Staphylococcus haemolyticus (strain JCSC1435): aroA (Q4L6G8)
- Staphylococcus saprophyticus subsp. saprophyticus (strain ATCC 15305 / DSM 20229 / NCIMB 8711 / NCTC 7292 / S-41): aroA (Q49XS0)
- Streptococcus agalactiae serotype III (strain NEM316): aroA (Q8E6F8)
- Streptococcus agalactiae serotype Ia (strain ATCC 27591 / A909 / CDC SS700): aroA (Q3K2B0)
- Streptococcus agalactiae serotype V (strain ATCC BAA-611 / 2603 V/R): aroA (Q8E0U0)
- Streptococcus equi subsp. equi (strain 4047): aroA (C0MA42)
- Streptococcus equi subsp. zooepidemicus (strain H70): aroA (C0MCK4)
- Streptococcus equi subsp. zooepidemicus (strain MGCS10565): aroA (B4U246)
- Streptococcus gordonii (strain Challis / ATCC 35105 / BCRC 15272 / CH1 / DL1 / V288): aroA (A8AXY9)
- Streptococcus mutans serotype c (strain ATCC 700610 / UA159): aroA (Q8DUV8)
- Streptococcus pneumoniae (strain 70585): aroA (C1C7X2)
- Streptococcus pneumoniae (strain ATCC 700669 / Spain 23F-1): aroA (B8ZKM0)
- Streptococcus pneumoniae (strain ATCC BAA-255 / R6): aroA (Q8CWQ7)
- Streptococcus pneumoniae (strain Hungary19A-6): aroA (B1ICH2)
- Streptococcus pneumoniae (strain JJA): aroA (C1CEW0)
- Streptococcus pneumoniae (strain P1031): aroA (C1CL80)
- Streptococcus pneumoniae (strain Taiwan19F-14): aroA (C1CQY4)
- Streptococcus pneumoniae serotype 19F (strain G54): aroA (B5E5M9)
- Streptococcus pneumoniae serotype 2 (strain D39 / NCTC 7466): aroA (Q04JX6)
- Streptococcus pneumoniae serotype 4 (strain ATCC BAA-334 / TIGR4): aroA (Q9S400)
- Streptococcus pyogenes serotype M1: aroA (Q99Z83)
- Streptococcus pyogenes serotype M12 (strain MGAS2096): aroA (Q1JB43)
- Streptococcus pyogenes serotype M12 (strain MGAS9429): aroA (Q1JL87)
- Streptococcus pyogenes serotype M18 (strain MGAS8232): aroA (Q8P0H1)
- Streptococcus pyogenes serotype M2 (strain MGAS10270): aroA (Q1JGC1)
- Streptococcus pyogenes serotype M28 (strain MGAS6180): aroA (Q48SV4)
- Streptococcus pyogenes serotype M3 (strain ATCC BAA-595 / MGAS315): aroA (P0CZ72)
- Streptococcus pyogenes serotype M3 (strain SSI-1): aroA (P0CZ73)
- Streptococcus pyogenes serotype M4 (strain MGAS10750): aroA (Q1J633)
- Streptococcus pyogenes serotype M49 (strain NZ131): aroA (B5XM07)
- Streptococcus pyogenes serotype M5 (strain Manfredo): aroA (A2RE13)
- Streptococcus pyogenes serotype M6 (strain ATCC BAA-946 / MGAS10394): aroA (Q5XBK5)
- Streptococcus sanguinis (strain SK36): aroA (A3CNV3)
- Streptococcus suis (strain 98HAH33): aroA (A4W069)
- Streptococcus thermophilus (strain ATCC BAA-250 / LMG 18311): aroA (Q5M551)
- Streptococcus thermophilus (strain ATCC BAA-491 / LMD-9): aroA (Q03LG9)
- Streptococcus thermophilus (strain CNRZ 1066): aroA (Q5M0L5)
- Streptococcus uberis (strain ATCC BAA-854 / 0140J): aroA (B9DSK8)
- Streptomyces avermitilis (strain ATCC 31267 / DSM 46492 / JCM 5070 / NBRC 14893 / NCIMB 12804 / NRRL 8165 / MA-4680): aroA (Q82IU1)
- Streptomyces coelicolor (strain ATCC BAA-471 / A3(2) / M145): aroA1 (Q9K4A7), aroA2 (Q9L213)
- Sulfurihydrogenibium sp. (strain YO3AOP1): aroA (B2V630)
- Sulfurimonas denitrificans (strain ATCC 33889 / DSM 1251) (Thiomicrospira denitrificans (strain ATCC 33889 / DSM 1251)): aroA (Q30S82)
- Sulfurisphaera tokodaii (strain DSM 16993 / JCM 10545 / NBRC 100140 / 7) (Sulfolobus tokodaii): aroA (Q96Y91)
- Sulfurovum sp. (strain NBC37-1): aroA (A6Q7Q0)
- Synechococcus elongatus (strain ATCC 33912 / PCC 7942 / FACHB-805) (Anacystis nidulans R2): aroA (Q31RQ5)
- Synechococcus sp. (strain ATCC 27144 / PCC 6301 / SAUG 1402/1) (Anacystis nidulans): aroA (Q5N2J9)
- Synechococcus sp. (strain CC9311): aroA (Q0I9Y0)
- Synechococcus sp. (strain CC9605): aroA (Q3AKJ6)
- Synechococcus sp. (strain CC9902): aroA (Q3AXB7)
- Synechococcus sp. (strain JA-2-3B'a(2-13)) (Cyanobacteria bacterium Yellowstone B-Prime): aroA (Q2JLV2)
- Synechococcus sp. (strain JA-3-3Ab) (Cyanobacteria bacterium Yellowstone A-Prime): aroA (Q2JSF1)
- Synechococcus sp. (strain RCC307): aroA (A5GT44)
- Synechococcus sp. (strain WH7803): aroA (A5GKJ3)
- Synechocystis sp. (strain ATCC 27184 / PCC 6803 / Kazusa): aroA (Q59975)
- Syntrophobacter fumaroxidans (strain DSM 10017 / MPOB): aroA (A0LLU6)
- Syntrophomonas wolfei subsp. wolfei (strain DSM 2245B / Goettingen): aroA (Q0AX99)
- Syntrophotalea carbinolica (strain DSM 2380 / NBRC 103641 / GraBd1) (Pelobacter carbinolicus): aroA (Q3A3D1)
- Talaromyces marneffei (strain ATCC 18224 / CBS 334.59 / QM 7333) (Penicillium marneffei): aroM-1 (B6QWH9), aroM-2 (B6QCA7)
- Talaromyces stipitatus (strain ATCC 10500 / CBS 375.48 / QM 6759 / NRRL 1006) (Penicillium stipitatum): aroM (B8M0U4)
- Thanatephorus cucumeris (Black scurf of potato) (Rhizoctonia solani): Q8J294
- Thermoanaerobacter pseudethanolicus (strain ATCC 33223 / 39E) (Clostridium thermohydrosulfuricum): aroA (B0K928)
- Thermoanaerobacter sp. (strain X514): aroA (B0K0J1)
- Thermococcus kodakarensis (strain ATCC BAA-918 / JCM 12380 / KOD1) (Pyrococcus kodakaraensis (strain KOD1)): aroA (Q5JFT3)
- Thermodesulfovibrio yellowstonii (strain ATCC 51303 / DSM 11347 / YP87): aroA (B5YH68)
- Thermoplasma acidophilum (strain ATCC 25905 / DSM 1728 / JCM 9062 / NBRC 15155 / AMRC-C165): aroA (Q9HLE6)
- Thermoplasma volcanium (strain ATCC 51530 / DSM 4299 / JCM 9571 / NBRC 15438 / GSS1): aroA (Q978S3)
- Thermosynechococcus vestitus (strain NIES-2133 / IAM M-273 / BP-1): aroA (Q8DLY3)
- Thermotoga maritima (strain ATCC 43589 / DSM 3109 / JCM 10099 / NBRC 100826 / MSB8): aroA (Q9WYI0)
- Thermotoga neapolitana (strain ATCC 49049 / DSM 4359 / NBRC 107923 / NS-E): aroA (B9KBV6)
- Thermotoga petrophila (strain ATCC BAA-488 / DSM 13995 / JCM 10881 / RKU-1): aroA (A5IK73)
- Thermotoga sp. (strain RQ2): aroA (B1L9E5)
- Thermus thermophilus (strain ATCC 27634 / DSM 579 / HB8): aroA (Q5SL36)
- Thermus thermophilus (strain ATCC BAA-163 / DSM 7039 / HB27): aroA (Q72LH1)
- Thiobacillus denitrificans (strain ATCC 25259 / T1): aroA (Q3SK83)
- Tolumonas auensis (strain DSM 9187 / NBRC 110442 / TA 4): aroA (C4LEG3)
- Trichormus variabilis (strain ATCC 29413 / PCC 7937) (Anabaena variabilis): aroA (Q3MAV9)
- Tropheryma whipplei (strain TW08/27) (Whipple's bacillus): aroA (Q83I86)
- Uncinocarpus reesii (strain UAMH 1704) (Gymnoascus siglerae): UREG_07217 (C4JYG6)
- Verticillium alfalfae (strain VaMs.102 / ATCC MYA-4576 / FGSC 10136) (Verticillium wilt of alfalfa) (Verticillium albo-atrum): VDBG_03429 (C9SE96)
- Vesicomyosocius okutanii subsp. Calyptogena okutanii (strain HA): aroA (A5CWH5)
- Vibrio atlanticus (strain LGP32) (Vibrio splendidus (strain Mel32)): aroA (B7VM38)
- Vibrio campbellii (strain ATCC BAA-1116): aroA (A7N1K3)
- Vibrio cholerae serotype O1 (strain ATCC 39315 / El Tor Inaba N16961): aroA (Q9KRB0)
- Vibrio cholerae serotype O1 (strain ATCC 39541 / Classical Ogawa 395 / O395): aroA (A5F7G5)
- Vibrio cholerae serotype O1 (strain M66-2): aroA (C3LN54)
- Vibrio parahaemolyticus serotype O3:K6 (strain RIMD 2210633): aroA (Q87QX9)
- Vibrio vulnificus (strain YJ016): aroA (Q7MJ45)
- Wolinella succinogenes (strain ATCC 29543 / DSM 1740 / CCUG 13145 / JCM 31913 / LMG 7466 / NCTC 11488 / FDC 602W) (Vibrio succinogenes): aroA (Q7M8Y7)
- Xanthomonas campestris pv. campestris (strain 8004): aroA (Q4UTD1)
- Xanthomonas campestris pv. campestris (strain ATCC 33913 / DSM 3586 / NCPPB 528 / LMG 568 / P 25): aroA (Q8PA95)
- Xanthomonas campestris pv. campestris (strain B100): aroA (B0RUW1)
- Xanthomonas citri pv. citri (strain 306): aroA (Q8PLY5)
- Xanthomonas euvesicatoria pv. vesicatoria (strain 85-10) (Xanthomonas campestris pv. vesicatoria): aroA (Q3BUZ1)
- Xanthomonas oryzae pv. oryzae (strain KACC10331 / KXO85): aroA (Q5H081)
- Xanthomonas oryzae pv. oryzae (strain MAFF 311018): aroA (Q2P356)
- Xanthomonas oryzae pv. oryzae (strain PXO99A): aroA (B2SJJ3)
- Xenorhabdus nematophila (strain ATCC 19061 / DSM 3370 / CCUG 14189 / LMG 1036 / NCIMB 9965 / AN6): aroA (Q8RLV9)
- Xylella fastidiosa (strain 9a5c): aroA (Q9PB21)
- Xylella fastidiosa (strain Temecula1 / ATCC 700964): aroA (Q87BU2)
- Yarrowia lipolytica (strain CLIB 122 / E 150) (Yeast) (Candida lipolytica): ARO1 (Q6C1X5)
- Yersinia enterocolitica serotype O:8 / biotype 1B (strain NCTC 13174 / 8081): aroA (P19688)
- Yersinia pestis: aroA (Q60112)
- Yersinia pestis (strain Pestoides F): aroA (A4TN18)
- Yersinia pestis bv. Antiqua (strain Angola): aroA (A9R7I2)
- Yersinia pestis bv. Antiqua (strain Antiqua): aroA (Q1CA73)
- Yersinia pestis bv. Antiqua (strain Nepal516): aroA (Q1CGG5)
- Yersinia pseudotuberculosis serotype I (strain IP32953): aroA (Q66CI8)
- Yersinia pseudotuberculosis serotype IB (strain PB1/+): aroA (B2KA23)
- Yersinia pseudotuberculosis serotype O:1b (strain IP 31758): aroA (A7FJW9)
- Yersinia pseudotuberculosis serotype O:3 (strain YPIII): aroA (B1JRD9)
- Yersinia ruckeri: aroA (Q93ED4)
- Zygosaccharomyces rouxii (Yeast) (Saccharomyces rouxii): ARO1 (C5DVG6)
- Zymomonas mobilis subsp. mobilis (strain ATCC 31821 / ZM4 / CP4): aroA (Q5NLJ0)
